Disopyramide
organism not stated, Comparative Toxicogenomics Database, MeSH D004206

Interactions in context:
- CYP3A4 protein results in increased metabolism of Disopyramide (PMID 10234723)
